Snx19 (MGI:MGI:1921581)
GO-CAM causal activity model. Organism: Mus musculus.

Annotated activities:
- Snx19 acts causally upstream of or within insulin secretion (occurs in type B pancreatic cell) [PMID 24843546]
- Snx19 acts causally upstream of or within dense core granule maturation (occurs in type B pancreatic cell) [PMID 24843546]
- Snx19 acts causally upstream of or within chondrocyte differentiation [PMID 19877062]
- Snx19 has phosphatidylinositol-3-phosphate binding [PMID 25148684]
Other statements:
- Snx19 (located in early endosome membrane) [PMID 25148684]